MNXR207222: reaction in the MetaNetX namespace

Reaction: (2S)-hydroxybutanoate (MNXM1363881) [side 1] + acetate (MNXM26) [side 2] = (2S)-hydroxybutanoate (MNXM1363881) [side 2] + acetate (MNXM26) [side 1]
Mass and charge balanced. Transport between compartments.
Compounds:
- (2S)-hydroxybutanoate (MNXM1363881; chebi:73709), C4H7O3, charge -1, SMILES CC[C@H](O)C(=O)[O-]
- acetate (MNXM26; chebi:30089), C2H3O2, charge -1, SMILES CC(=O)[O-]

The same reaction in each source database:
- VMH r2087: 2-Hydroxybutyrate [cytosol] + Acetate [extracellular] => 2-Hydroxybutyrate [extracellular] + Acetate [cytosol]
